Organism: Rattus norvegicus
Source: iPTMnet
Note: the organism is that of the substrates

Substrates (phosphorylation sites) (1):
- Wasl (WASP like actin nucleation promoting factor): Y253 (UniProt); PMID 14676198

Enzyme: TNK2
